MNXR115986: isoleucine-tRNA ligase

Reaction: diphosphate (MNXM11) + an L-isoleucyl-[tRNAIle] (MNXM16648) + AMP (MNXM728294) = ATP (MNXM3) + L-isoleucine (MNXM728337) + a tRNAIle (MNXM90879)
Not balanced or not checked.
EC numbers: 6.1.1.5 (isoleucine--tRNA ligase)

The same reaction in each source database:
- MetaCyc ISOLEUCINE--TRNA-LIGASE-RXN: a tRNAIle + L-isoleucine + ATP => an L-isoleucyl-[tRNAIle] + diphosphate + AMP
- ModelSEED rxn19948 (isoleucine-tRNA ligase; ISOLEUCINE--TRNA-LIGASE-RXN.c; L-isoleucine:tRNAIle ligase (AMP-forming); isoleucine translase; isoleucine-tRNA synthetase; isoleucine-transfer RNA ligase; isoleucyl-tRNA synthetase; isoleucyl-transfer RNA synthetase; isoleucyl-transfer ribonucleate synthetase): ATP + L-Isoleucine + ILE-tRNAs = PPi + AMP + H+ + Charged-ILE-tRNAs
- ModelSEED rxn38160 (ISOLEUCINE--TRNA-LIGASE-RXN.d; L-isoleucine:tRNAIle ligase (AMP-forming); isoleucine translase; isoleucine-tRNA ligase; isoleucine-tRNA synthetase; isoleucine-transfer RNA ligase; isoleucyl-tRNA synthetase; isoleucyl-transfer RNA synthetase; isoleucyl-transfer ribonucleate synthetase): ATP + L-Isoleucine + ILE-tRNAs = PPi + AMP + H+ + Charged-ILE-tRNAs
